Glycine biosynthesis in Leuconostoc mesenteroides subsp. mesenteroides (strain ATCC 8293 / DSM 20343 / BCRC 11652 / CCM 1803 / JCM 6124 / NCDO 523 / NBRC 100496 / NCIMB 8023 / NCTC 12954 / NRRL B-1118 / 37Y)

Class: Amino-acid biosynthesis

Sub-pathway: glycine from L-serine
Step 1 of 1: Serine hydroxymethyltransferase, gene glyA (LEUM_0788), UniProt Q03Y25, EC 2.1.2.1
  (6R)-5,10-methylene-5,6,7,8-tetrahydrofolate + glycine + H2O = (6S)-5,6,7,8-tetrahydrofolate + L-serine [RHEA:15481]
  Cofactors: pyridoxal 5'-phosphate
  Location: Cytoplasm
  Evidence for the pathway: by sequence model
